Isoflurophate
Cavia porcellus, Comparative Toxicogenomics Database, MeSH D007531

Isoflurophate results in decreased activity of protein:
- ACHE (PMID 20156430)
- BCHE (PMID 1276991)

Interactions in context:
- Pralidoxime Compounds inhibits the reaction [Isoflurophate results in decreased activity of ACHE protein] (PMID 20156430)
- diacetylmonoxime inhibits the reaction [Isoflurophate results in decreased activity of BCHE protein] (PMID 1276991)
